hsa-miR-218-5p
Homo sapiens, miRTarBase

Content: experimentally tested microRNA to target interactions; genes are those of the organism named

Repressed targets with strong evidence (47):
- BCL9 (BCL9 transcription coactivator): Luciferase reporter assay, qRT-PCR, Western blot; PMID 27314976
- BIRC5 (baculoviral IAP repeat containing 5): Immunoblot, Luciferase reporter assay, Microarray, qRT-PCR; Luciferase reporter assay, qRT-PCR, Western blot (site uuaauucacagaauagcacaa, cuacaauuaaaacuaagcacaa); Luciferase reporter assay, qRT-PCR, Western blot (site UUAAAAACUAAGCACA); PMID 21385904, 26442524, 25900794
- BMI1 (BMI1 proto-oncogene, polycomb ring finger): Luciferase reporter assay, qRT-PCR, Western blot (site AAAAGAAGCACAA, cgactataagcaagacaaagcaatagaatAGCTGTActtttgcagactggggaa); Immunofluorescence, Luciferase reporter assay, qRT-PCR, Western blot (site CAGTCTGCAAAAGAAGCACAA, AAUUUGAUAUGAAAAGCACAA); Luciferase reporter assay, qRT-PCR, Western blot (site AAGCACA); PMID 23255074, 23950210, 25999024
- BMX (BMX non-receptor tyrosine kinase): Luciferase reporter assay, Western blotting, Immunoprecipitaion (IP), Immunohistochemistry (IHC), Immunofluorescence, qRT-PCR, In situ hybridization; PMID 31477834
- CDH2 (cadherin 2): qRT-PCR, Luciferase reporter assay, Western blot (site CAAGUACAA, CUUUGUAGUCUACUCGCACAG); PMID 24705471
- CDK6 (cyclin dependent kinase 6): HITS-CLIP, Luciferase reporter assay, Western blot; PMID 23212916
- CTNND2 (catenin delta 2): Luciferase reporter assay, Western blotting, qRT-PCR; PMID 31520422
- DKK2 (dickkopf Wnt signaling pathway inhibitor 2): Luciferase reporter assay; Luciferase reporter assay, qRT-PCR, Western blot (site UAUUAUUAAGAGAACAAGCACAC); PMID 23060446, 24091133
- E2F2 (E2F transcription factor 2): Luciferase reporter assay, qRT-PCR, Western blot; PMID 26012781
- EGFR (epidermal growth factor receptor): Luciferase reporter assay; Luciferase reporter assay, qRT-PCR, Western blot (site A-AUG-UU---UC-AAGCACA); PMID 24368849, 27057632
- GJA1 (gap junction protein alpha 1): Immunoblot, Luciferase reporter assay, Microarray, qRT-PCR; PMID 21385904
- GLI2 (GLI family zinc finger 2): Luciferase reporter assay, qRT-PCR, Western blot (site UGUCAUAGAGGAAAAGCACA); PMID 25694126
- HMGB1 (high mobility group box 1): GFP reporter assay, qRT-PCR, Western blot (site UGCUUGUUGGUGGACUGGAGAUA, UGCUUGUUGGUGGACAGCACAAA); PMID 24247270
- HMOX1 (heme oxygenase 1): Luciferase reporter assay; PMID 26876575
- HOXB3 (homeobox B3): Luciferase reporter assay (site gacgaggcAGAAAAGCACAu); PMID 22705304
- IKBKB (inhibitor of nuclear factor kappa B kinase subunit beta): Luciferase reporter assay, qRT-PCR, Western blot (site UCUUUUAUAUAAAGGCAAGAGCACAAA, UCUUUUAUAUAAAGGCAAGAGCGGAAA); PMID 20933503
- KIT (KIT proto-oncogene, receptor tyrosine kinase): Luciferase reporter assay, qRT-PCR, Western blot; PMID 28314168
- LAMB3 (laminin subunit beta 3): qRT-PCR, Western blot, Northern blot, Luciferase reporter assay; Luciferase reporter assay, qRT-PCR, Western blot; Luciferase reporter assay, qRT-PCR, Western blot (site gaggaauccuggaccaagcacaa); PMID 17998940, 23483249, 23159910
- LASP1 (LIM and SH3 protein 1): Luciferase reporter assay, qRT-PCR, Western blot, Reporter assay; Luciferase reporter assay, qRT-PCR, Western blot, Immunohistochemistry (site AAAGAGCUCCCGAGGAAGCACAG, GGGCUGCAAAACUGGAAGCAAGCACAG); Flow, Luciferase reporter assay, qRT-PCR, Western blot (site UUCCUCUUGAUCUCAAAGCACAA); PMID 20843712, 24815849, 27696291
- LEF1 (lymphoid enhancer binding factor 1): Luciferase reporter assay, Western blot (site aaAAGGAAAUGUAAAAGCACAu); PMID 22766851
- LGR4 (leucine rich repeat containing G protein-coupled receptor 4): ELISA, Luciferase reporter assay, qRT-PCR, Western blot (site AAGCACA, GUGGUCU); PMID 26986507
- LRRC28 (leucine rich repeat containing 28): Luciferase reporter assay, qRT-PCR, Western blotting (site GCAAGGCUAGACAAAGCACAA); PMID 33417267
- MITF (melanocyte inducing transcription factor): Flow, Immunofluorescence, Luciferase reporter assay, Western blot; PMID 24696000
- MMP2 (matrix metallopeptidase 2): qRT-PCR, Western blot; PMID 26133092
- NACC1 (nucleus accumbens associated 1): Luciferase reporter assay, Western blotting, qRT-PCR (site GAGACCAGCGGUUUGGGGAAGUUU, CCAGUCCUAGAGAUCUUGCAUUC//UGUCACUGUUCUAUCAUACAGC); PMID 38577025
- OTUD7B (OTU deubiquitinase 7B): Luciferase reporter assay, qRT-PCR, Western blot (site AGGUUGGGAAAAAGCACA, CGCAUUUUGCACAAAGCACAA); PMID 24501422
- PDGFRA (platelet derived growth factor receptor alpha): Luciferase reporter assay, Microarray, qRT-PCR; PMID 22995917
- POU2F2 (POU class 2 homeobox 2): ChIP-seq, Immunofluorescence, Immunohistochemistry, Luciferase reporter assay, qRT-PCR, Western blot; PMID 26019213
- PRKDC (protein kinase, DNA-activated, catalytic subunit): HITS-CLIP, luciferasereporterassay, westernblotting, qrt-pcr; PMID 33759399
- RET (ret proto-oncogene): Flow, Luciferase reporter assay; PMID 23022987
- RICTOR (RPTOR independent companion of MTOR complex 2): Luciferase reporter assay, qRT-PCR, Western blot (site UUUAUCCCCACAUUAAAGCACAG, CUACUUGGUUGAUUUAGCACAAA); HITS-CLIP, Luciferase reporter assay, Western blot (site gagacuucauuuaucaagacac); PMID 21795477, 23212916
- ROBO1 (roundabout guidance receptor 1): Immunoblot, Luciferase reporter assay, Microarray, qRT-PCR; Immunohistochemistry, Luciferase reporter assay, Microarray, qRT-PCR, Western blot (site 5'UUUUUUUGGUUUUAAAAGCACAA3'); Immunohistochemistry, In situ hybridization, qRT-PCR, Western blot (site 5'AACACGAAAATTTTGGTT3'); PMID 21385904, 20300657, 28323002
- RPS6KA3 (ribosomal protein S6 kinase A3): ChIP-seq, Immunofluorescence, Immunohistochemistry, Luciferase reporter assay, Mass spectrometry, Microarray, qRT-PCR, Western blot (site augguguaagcugauagcacaag, cugagagacaccugcaagcacac); PMID 25943352
- RPS6KB1 (ribosomal protein S6 kinase B1): ChIP-seq, Immunofluorescence, Immunohistochemistry, Luciferase reporter assay, Mass spectrometry, Microarray, qRT-PCR, Western blot; PMID 25943352
- RUNX2 (RUNX family transcription factor 2): Luciferase reporter assay, qRT-PCR, Western blot (site AACCACAA); PMID 23662917
- SFRP2 (secreted frizzled related protein 2): Luciferase reporter assay; Luciferase reporter assay, qRT-PCR, Western blot (site ACUUCCAUUUAUUAGAAGCACAU); ELISA, Immunohistochemistry, Luciferase reporter assay, qRT-PCR (site CAGCTCCCGTTCCCCAAGCACAC); PMID 21501592, 23060446, 24091133, 27738322
- SH3GL1 (SH3 domain containing GRB2 like 1, endophilin A2): Luciferase reporter assay, qRT-PCR, Western blot; PMID 23970061
- SHMT1 (serine hydroxymethyltransferase 1): Luciferase reporter assay, Western blotting (site AUGACCAUUUUUAAUAAGCACAA); PMID 37799388
- SMO (smoothened, frizzled class receptor): Luciferase reporter assay, qRT-PCR, Western blot (site 5'CCGCTCGAGGCCTGCAGAGCAGGACCTGGG3', 5'CAGCAGGAAGCCACTGGGTTCCAGGTTATG3'); PMID 26261515
- SOST (sclerostin): Luciferase reporter assay; ELISA, Immunohistochemistry, Luciferase reporter assay, qRT-PCR (site AAAAGTTTTAAACAGAAGCACAT); PMID 21501592, 23060446, 27738322
- SP1 (Sp1 transcription factor): Immunoblot, Luciferase reporter assay, qRT-PCR (site UCCUAAGGGAAAGGGAAGCACAU); PMID 19913496
- SV2A (synaptic vesicle glycoprotein 2A): Luciferase reporter assay, qRT-PCR; PMID 32839459
- TFF1 (trefoil factor 1): Immunohistochemistry, In situ hybridization, LacZ reporter assay, qRT-PCR, Western blot (site ATGGCCACCATGGAGAACAA, TTGTAACCATGGTGGCCAT); PMID 25652124
- TOB1 (transducer of ERBB2, 1): Luciferase reporter assay; Microarray, qRT-PCR, Western blot; PMID 23060446, 26540468
- VOPP1 (VOPP1 WW domain binding protein): Luciferase reporter assay, qRT-PCR; Luciferase reporter assay, Western blot (site UGAUAUCCUCACAGCAAGCACAG, CUAAAUGAGACAACAAAGCACAA); PMID 19890957, 23243056
- VPS51 (VPS51 subunit of GARP complex): ELISA, Immunohistochemistry, qRT-PCR, Western blot; PMID 28105117
- WASF3 (WASP family member 3): Luciferase reporter assay, qRT-PCR, Western blot; PMID 27642088

Tested and not found to be a functional target (11):
- NUP93 (nucleoporin 93): qRT-PCR, Western blot; PMID 17998940
- EBP (EBP cholestenol delta-isomerase): qRT-PCR, Western blot; PMID 17998940
- STAM2 (signal transducing adaptor molecule 2): Luciferase reporter assay, qRT-PCR; PMID 19890957
- EFNA1 (ephrin A1): qRT-PCR, Western blot; PMID 17998940
- CDKN1B (cyclin dependent kinase inhibitor 1B): Luciferase reporter assay; PMID 17627278
- SEMA4A (semaphorin 4A): Luciferase reporter assay, qRT-PCR, RNA-seq; PMID 38785931
- BIRC6 (baculoviral IAP repeat containing 6): Luciferase reporter assay, qRT-PCR; PMID 19890957
- MBNL2 (muscleblind like splicing regulator 2): qRT-PCR, Western blot; PMID 17998940
- TTC39C (tetratricopeptide repeat domain 39C): Luciferase reporter assay, qRT-PCR, RNA-seq; PMID 38785931
- ACTN1 (actinin alpha 1): Luciferase reporter assay, qRT-PCR; PMID 19890957
- MRPS27 (mitochondrial ribosomal protein S27): qRT-PCR, Western blot; PMID 17998940

Weak evidence from CLASH, PMID 23622248 (19):
KLHL31 ZNF407 TTC21B MLX RPL12 RPS25 PPIA SBNO1 ARL6 PRRC2C FKBP1A RPS13 ZC3H18 ARSG ZNF711 DST HBS1L SSR1 EARS2

Weak evidence from HITS-CLIP, PMID 23212916 (617):
AAAS, ABCA13, ABCF2, ABHD11, ABHD2, ABL1, ACACA, ACIN1, ACTB, ACTR2, ACTR8, ADAM12, ADAM17, ADARB1, ADH5, AIG1, AKNAD1, ALMS1, ANK3, ANKFY1, ANKRD10, ANKRD52, ANO6, ANXA2, AOPEP,
AP2A2, APC, ARB2A, ARHGAP17, ARID1A, ARL6IP1, ARNT, ARPC1B, ARPP19, ASAP2, ASB2, ASPM, ATAD1, ATL2, ATM, ATOSA, ATP1B1, ATP2B4, ATP5F1B, ATP6AP1, ATP6V1H, ATR, ATXN1, ATXN7L1, AURKAIP1,
AUTS2, AVL9, AXIN1, BAG6, BAP1, BCAS2, BCAS4, BCL11B, BCL2L1, BKGD, BLOC1S5, BMP1, BRD7, BRF2, BTBD2, BUD31, C19orf12, C1orf159, C3orf52, CACUL1, CAP1, CAPZB, CARD11, CBL, CBX1,
CBX8, CCDC71, CCDC80, CCND3, CCNF, CCNL2, CCZ1B, CD163L1, CD44, CDC42BPA, CDC42EP3, CDK11A, CFAP97, CHCHD2, CHD2, CHD8, CHKB, CHST5, CLCF1, CLEC16A, CLIP2, CLSTN1, CNDP2, CNOT1, COA1,
COPS2, COPS3, CORO1C, COX15, COX7A2L, CPOX, CPSF1, CREB3L1, CREBBP, CSDC2, CTNNA1, CTNNAL1, CTSB, CUL3, CUX1, CYB5R3, DAPK1, DCAF5, DCAF8, DCAKD, DCBLD2, DCP2, DDX17, DDX6, DEAF1,
DENND11, DENND6A, DGAT2, DGKZ, DHCR7, DIABLO, DICER1, DIS3L2, DLG1, DMTF1, DNAJA4, DNAJC11, DNAJC2, DNHD1, DNMT1, DNPEP, DNTTIP2, DOCK10, DOCK9, DOK1, DPM2, DPYSL3, EDEM3, EEF1D, EEF1G,
EEIG2, EFTUD2, EID2B, EIF2A, EIF2B1, EIF2B5, EIF2S3, EIF3E, EIF4A2, EIF4G1, EIF4G3, ELAVL1, EMB, EMC7, EPC1, EPHB2, ERLIN1, ERMP1, EXT1, FADS1, FADS2, FAT1, FBN2, FBXL4, FBXL5,
FBXO41, FBXW2, FERMT2, FKBP10, FLNA, FLNB, FN1, FNBP4, FNDC3B, FNIP1, FOXK1, FOXO3, FOXP1, FRMD4A, FSHR, FUBP1, FYCO1, GAB2, GALNT18, GAPDH, GIT2, GLG1, GLIS3, GLMN, GMDS,
GNA12, GNAI2, GNAS, GNB1, GNB4, GOLGA3, GOLGB1, GOLPH3L, GPBP1L1, GPR157, GSPT1, HARBI1, HDAC8, HDGF, HEATR1, HFM1, HIPK2, HIVEP3, HJURP, HLA-A, HLA-E, HLCS, HMGA1, HMGB2, HMGXB4,
HP1BP3, HPS4, HS6ST2, HSP90B1, HSPG2, ICA1L, ICMT, IER3IP1, IFFO2, IGF1R, IGF2R, IMMP2L, IMPDH2, INHBA, INTS1, IPO5, IPO8, ITGAV, ITGB1, ITM2C, ITPK1, IWS1, JARID2, KBTBD2, KCNK6,
KCNMA1, KDM6A, KIAA0319L, KIAA1549, KIF15, KIF21B, KIRREL3, KLF10, KLF12, KLHL21, KMT2A, KMT2D, KMT5A, KSR1, L3MBTL1, LANCL1, LANCL2, LARP4B, LARS1, LBHD1, LOXL2, LRIG1, LRRFIP1, LTBP4, LYPD6B,
LYRM2, MAGED4B, MAML2, MANBAL, MAP2K3, MAP2K7, MAP3K11, MAP3K5, MAP3K9, MARCKS, MB21D2, MBNL1, MBOAT2, MCM3AP, MDM2, MEA1, MEIS2, MET, METTL8, MFAP3, MFN2, MID1, MIDEAS, MKI67, MMP16,
MNT, MORC2, MRPL13, MRPL43, MRPS18A, MRPS2, MSC, MSL1, MTHFD1L, MTMR10, MTMR3, MTMR4, MTOR, MTR, MYO10, MYO1D, MYO5B, MYORG, NAMPT, NAMPTP1, NANP, NAPRT, NAV1, NCOA4, NDUFS1,
NECTIN2, NEDD9, NFATC3, NHP2, NHSL1, NHSL3, NIPA2, NLRC5, NMRAL1, NOSIP, NPLOC4, NPTN, NR6A1, NRP1, NSD1, NSF, NUAK2, NUDT5, NUP214, ODC1, OSER1, OXNAD1, PABPC4, PACS1, PALLD,
PAM, PANK3, PARD3, PARP16, PARP4, PCBP2, PDCD6, PDE6D, PDIA4, PDIA6, PDLIM7, PDZD8, PFN2, PGAP2, PHC2, PHF19, PHIP, PI4KA, PIK3C2B, PIP4K2A, PIP4K2B, PITRM1, PKM, PKP4, PLEKHA5,
PLS3, PMPCB, PNPLA8, POLM, POLR1A, POLR2A, POM121, PPARD, PPARG, PPP1R21, PPP2CB, PPP2R2A, PPP2R5E, PRELID1, PRKAG1, PRKAR1B, PRKCA, PRKG1, PRPF8, PRRC2A, PRUNE1, PSD3, PSME4, PTCH1, PTGFRN,
PTK7, PTP4A1, PTP4A2, PTPN14, PTPRG, PTPRK, PUF60, PURB, PXDC1, QRICH1, RAI14, RANBP3, RARS2, RASA4, RASEF, RBBP9, RBM18, RBM4, RBM5, RBM6, RBPJ, RC3H1, RCHY1, REEP5, REV3L,
REXO2, RFC1, RFT1, RFWD3, RFX5, RFXAP, RHOA, RHOB, RIGI, RIPOR1, RNF10, RNF170, RNF4, RNMT, RNPS1, RORA, RPL15, RPL21, RPL3, RPL8, RPS18, RREB1, RSBN1, RSF1, RSL1D1,
RUNX3, S100A11, SACK1E, SACS, SAP130, SARM1, SATB2, SCAPER, SCRN1, SDC3, SDF4, SEC16A, SEC24A, SEC31A, SEMA4D, SEMA5A, SEPHS1, SERPINB6, SETBP1, SFPQ, SFSWAP, SFT2D2, SGPL1, SH3BP1, SH3KBP1,
SHISAL1, SHROOM2, SIAH2, SIK2, SIKE1, SIN3A, SIRT6, SLAIN2, SLC10A7, SLC1A5, SLC20A2, SLC25A15, SLC30A5, SLC35E2B, SLC35F5, SLC39A10, SLC39A9, SLC45A3, SLC7A11, SMARCB1, SMYD3, SNAI2, SNAPIN, SNHG15, SNRPD3,
SNTB1, SNX4, SORT1, SP100, SP3, SPAG9, SPIRE1, SPOPL, SQSTM1, SRA1, SREBF2, SRRT, SRSF10, SRSF9, SS18, ST3GAL2, ST6GAL1, STARD4, STAU1, STIP1, STK24, STRN4, SULF2, SUMF2, SUPT16H,
SUSD4, SYT11, SZRD1, TAF5L, TBC1D3C, TCOF1, TCP11L2, TENT4A, TERF2, TFDP2, TFIP11, TGFBR3, TGFBRAP1, THTPA, THUMPD1, TIMM10B, TLN1, TM4SF1, TMBIM6, TMCO6, TMEM101, TMEM14A, TMEM222, TMEM259, TMPRSS3,
TNRC18, TOP2A, TPM3, TPR, TRAK2, TRAPPC1, TRIM39, TRIM5, TRIM65, TRPS1, TSPAN14, TSPAN18, TSPOAP1, TTI1, TTYH3, UBAP2, UBE2D3, UBE2G2, UBE2H, UBE2W, UBN2, UBP1, UBR7, UCHL1, UCK2,
UGGT2, UGP2, UNC5B, USP22, USP34, USP47, VAV2, VCAN, VCF1, VEGFC, VEZF1, VPS53, WARS1, WDHD1, WDR1, WIPF2, WNT5A, XKR6, YTHDF1, YWHAB, ZBTB24, ZBTB9, ZC3H13, ZC3H4, ZC3H8,
ZCCHC14, ZFAT, ZFP91, ZFYVE26, ZNF3, ZNF317, ZNF41, ZNF496, ZNF500, ZNF608, ZNF609, ZNF652, ZNF776, ZNF827, ZSCAN5A, ZXDC, ZZEF1

Weak evidence from HITS-CLIP, PMID 23313552 (6):
HNRNPA1 HNRNPA1L2 NUP210 RPL35 RPP25 TFRC

Weak evidence from HITS-CLIP, PMID 23824327 (8):
CD99, CFAP251, CYP24A1, PDCD4, RAB30, SEMA3G, SRRM4, TEX9

Weak evidence from HITS-CLIP, PMID 24906430 (1):
- AGO1 (argonaute RISC component 1)

Weak evidence from HITS-CLIP, PMID 27418678 (3):
- ERVMER34-1 (endogenous retrovirus group MER34 member 1, envelope)
- PSMB5 (proteasome 20S subunit beta 5)
- SATB1 (SATB homeobox 1)

Weak evidence from PAR-CLIP, HITS-CLIP, PMID 21572407 (1):
OIP5

Weak evidence from PAR-CLIP, PMID 20371350 (4):
- KSR2 (kinase suppressor of ras 2)
- LMNB1 (lamin B1)
- PAIP2 (poly(A) binding protein interacting protein 2)
- ZNF813 (zinc finger protein 813)

Weak evidence from PAR-CLIP, PMID 21572407 (21):
ANKRD27, BLOC1S6, CCDC6, CDKN2AIP, CNNM2, DAZAP1, ETNK1, FAM217B, GALNT4, GDE1, GFPT1, GPRC5B, LNPEP, NDUFA6, POC1B-GALNT4, PPP1CC, RHOQ, SALL3, VAT1, ZFX, ZNF566

Weak evidence from PAR-CLIP, PMID 22012620 (2):
ELOVL6, SLC35H1

Weak evidence from PAR-CLIP, PMID 22100165 (11):
- CASS4 (Cas scaffold protein family member 4)
- CCDC74A (coiled-coil domain containing 74A)
- CCDC74B (coiled-coil domain containing 74B)
- CCDC88C (coiled-coil and HOOK domain protein 88C)
- GASK1B (golgi associated kinase 1B)
- NUFIP2 (nuclear FMR1 interacting protein 2)
- PAK2 (p21 (RAC1) activated kinase 2)
- PRLR (prolactin receptor)
- RIMKLB (ribosomal modification protein rimK like family member B)
- TMEM132E-DT (TMEM132E divergent transcript)
- ZNF354C (zinc finger protein 354C)

Weak evidence from PAR-CLIP, PMID 22291592 (1):
GLDN

Weak evidence from PAR-CLIP, PMID 23446348 (10):
- GHITM (growth hormone inducible transmembrane protein)
- H2AX (H2A.X variant histone)
- HNRNPA3 (heterogeneous nuclear ribonucleoprotein A3)
- IFNAR2 (interferon alpha and beta receptor subunit 2)
- MAP3K21 (mitogen-activated protein kinase kinase kinase 21)
- MTPAP (mitochondrial poly(A) polymerase)
- NAA15 (N-alpha-acetyltransferase 15, NatA auxiliary subunit)
- PAWR (pro-apoptotic WT1 regulator)
- PPP6C (protein phosphatase 6 catalytic subunit)
- SLC25A36 (solute carrier family 25 member 36)

Weak evidence from PAR-CLIP, PMID 23592263 (10):
- BTG2 (BTG anti-proliferation factor 2)
- ELL2 (elongation factor for RNA polymerase II 2)
- H2BC12 (H2B clustered histone 12)
- MPRIP (myosin phosphatase Rho interacting protein)
- NRAS (NRAS proto-oncogene, GTPase)
- PEDS1 (plasmanylethanolamine desaturase 1)
- PEDS1-UBE2V1 (PEDS1-UBE2V1 readthrough)
- SHOC2 (SHOC2 leucine rich repeat scaffold protein)
- TMEM64 (transmembrane protein 64)
- UBE2V1 (ubiquitin conjugating enzyme E2 V1)

Weak evidence from PAR-CLIP, PMID 26701625 (2):
- IST1 (IST1 factor associated with ESCRT-III)
- NPAP1 (nuclear pore associated protein 1)

Weak evidence from PAR-CLIP, PMID 27292025 (2):
- CDKN2C (cyclin dependent kinase inhibitor 2C)
- RDH10 (retinol dehydrogenase 10)

Weak evidence from Sequencing, PAR-CLIP, PMID 20371350 (5):
- FOXN2 (forkhead box N2)
- BTF3L4 (basic transcription factor 3 like 4)
- TPD52 (tumor protein D52)
- TNIP2 (TNFAIP3 interacting protein 2)
- SLC38A1 (solute carrier family 38 member 1)

Weak evidence from Sequencing, PMID 20371350 (37):
AGPAT5, AHI1, AKAP8, ATP6V0E1, BLCAP, BTBD7, CAMTA1, CENPO, CNTNAP2, COL4A1, DUSP18, EFNB2, ETS2, FAM13B, GLCE, GPM6A, HECTD2, JCAD, KATNAL1, KLF9, KLHL13, OBI1, OLIG2, PHC3, POGK,
PTPN11, PUM2, RARA, RHBDD1, RIT1, RNF38, SERINC3, SLC11A2, SREK1, SSH1, THOC2, TTC33

Weak evidence from qRT-PCR, Microarray, PMID 19168627 (2):
- MAFG (MAF bZIP transcription factor G)
- NFE2L1 (NFE2 like bZIP transcription factor 1)

Weak evidence from qRT-PCR, PMID 27082735 (2):
- SLIT2 (slit guidance ligand 2)
- SLIT3 (slit guidance ligand 3)
